G protein-coupled receptor 142
KEGG ortholog K08430
Symbol: GPR142

[Functional classification]
  KEGG Orthology (KO) > Brite Hierarchies > Protein families: signaling and cellular processes > G protein-coupled receptors
  G protein-coupled receptors > Rhodopsin family > Others > L-Tryptophan and L-Phenylalanine

[Genes in model organisms]
  Homo sapiens (human): GPR142
  Mus musculus (house mouse): Gpr142
  Rattus norvegicus (rat): Gpr142
  Danio rerio (zebrafish): gpr142

[References]
  Matsuo A et al. Molecular cloning and characterization of a novel Gq-coupled orphan receptor GPRg1 exclusively expressed in the central nervous system. Biochem Biophys Res Commun 331:363-9 (2005) doi:10.1016/j.bbrc.2005.03.174
